Regulator: CYP21A2
Type: protein
Organism: Homo sapiens
Identifier: P08686
Protein name: Steroid 21-hydroxylase

Targets:
CYP21A2 up-regulates the quantity of 11-deoxycorticosterone (small molecule) by chemical modification. PMID 25855791
CYP21A2 up-regulates the quantity of 17alpha-hydroxyprogesterone (small molecule) by chemical modification. PMID 25855791
CYP21A2 down-regulates the quantity of 11-deoxycortisol (small molecule) by chemical modification. PMID 25855791
CYP21A2 down-regulates the quantity of progesterone (small molecule) by chemical modification. PMID 25855791